hsa-miR-6069
Homo sapiens, miRTarBase

Content: experimentally tested microRNA to target interactions; genes are those of the organism named

Weak evidence from HITS-CLIP, PMID 19536157 (1):
FGF1

Weak evidence from HITS-CLIP, PMID 23313552 (2):
DNAJC10 GATAD2B

Weak evidence from HITS-CLIP, PMID 23824327 (4):
- AGTRAP (angiotensin II receptor associated protein)
- EIF4EBP2 (eukaryotic translation initiation factor 4E binding protein 2)
- TP53INP1 (tumor protein p53 inducible nuclear protein 1)
- ZNF519 (zinc finger protein 519)

Weak evidence from HITS-CLIP, PMID 27418678 (1):
FAM107A

Weak evidence from PAR-CLIP, PMID 20371350 (2):
LPCAT3 CHD4

Weak evidence from PAR-CLIP, PMID 21572407 (4):
- ZSWIM6 (zinc finger SWIM-type containing 6)
- TSPYL1 (TSPY like 1)
- FOXO3 (forkhead box O3)
- IREB2 (iron responsive element binding protein 2)

Weak evidence from PAR-CLIP, PMID 22012620 (4):
COL9A2 DCAF16 LDHD NONO

Weak evidence from PAR-CLIP, PMID 22291592 (10):
- ALDOA (aldolase, fructose-bisphosphate A)
- EBI3 (Epstein-Barr virus induced 3)
- HOXC8 (homeobox C8)
- KCNC3 (potassium voltage-gated channel subfamily C member 3)
- PRKD3 (protein kinase D3)
- SLC39A2 (solute carrier family 39 member 2)
- TMEM151A (transmembrane protein 151A)
- TNFAIP2 (TNF alpha induced protein 2)
- TPT1 (tumor protein, translationally-controlled 1)
- ZNF704 (zinc finger protein 704)

Weak evidence from PAR-CLIP, PMID 23446348 (6):
C15orf40, CCNE2, PHAX, RSL1D1, SPCS1, ST13

Weak evidence from PAR-CLIP, PMID 23592263 (3):
CRY2, IGF2BP3, MRAS

Weak evidence from PAR-CLIP, PMID 23708386 (1):
- RASL10B (RAS like family 10 member B)

Weak evidence from PAR-CLIP, PMID 26701625 (4):
EN1, INTS3, NFIC, SREBF1
